Receptor: MCHR2
Organism: Mus musculus

Ligands in cell-cell communication lists:
1. Pmch (Pro-MCH): listed by Yuzwa 2016